Heterotrimeric GPCR signaling pathway (through G alpha i and pertussis toxin) ( GPCR signaling (pertussis toxin) ) (part 8 of 13)
Source: INOH, through Pathway Commons. Organism: Homo sapiens.
The pairs below are inferred automatically from reactions and complexes. Any citations are for those, not for the pair itself. Where INOH names a whole class, such as kinases, every member is listed, tested or not.

Network:
- Found in complexes with one another: FZD4, IL3 [PMID 14734786].
- Found in complexes with one another: FZD4, IL4 [PMID 14734786].
- Found in complexes with one another: FZD4, IL5 [PMID 14734786].
- Found in complexes with one another: FZD4, IL6 [PMID 14734786].
- Found in complexes with one another: FZD4, IL7 [PMID 14734786].
- Found in complexes with one another: FZD4, IL9 [PMID 14734786].
- Found in complexes with one another: FZD4, INHA [PMID 14734786].
- Found in complexes with one another: FZD4, INHBA [PMID 14734786].
- Found in complexes with one another: FZD4, INHBB [PMID 14734786].
- Found in complexes with one another: FZD4, INHBC [PMID 14734786].
- Found in complexes with one another: FZD4, INHBE [PMID 14734786].
- Found in complexes with one another: FZD4, INS [PMID 14734786].
- Found in complexes with one another: FZD4, JAG1 [PMID 14734786].
- Found in complexes with one another: FZD4, JAG2 [PMID 14734786].
- Found in complexes with one another: FZD4, KITLG [PMID 14734786].
- Found in complexes with one another: FZD4, KNG1 [PMID 14734786].
- Found in complexes with one another: FZD4, LEP [PMID 14734786].
- Found in complexes with one another: FZD4, LHB [PMID 14734786].
- Found in complexes with one another: FZD4, LIF [PMID 14734786].
- Found in complexes with one another: FZD4, LTA [PMID 14734786].
- Found in complexes with one another: FZD4, MLN [PMID 14734786].
- Found in complexes with one another: FZD4, MSTN [PMID 14734786].
- Found in complexes with one another: FZD4, NDP [PMID 14734786, 19837033].
- Found in complexes with one another: FZD4, NGF [PMID 14734786].
- Found in complexes with one another: FZD4, NODAL [PMID 14734786].
- Found in complexes with one another: FZD4, NPPA [PMID 14734786].
- Found in complexes with one another: FZD4, NPY [PMID 14734786].
- Found in complexes with one another: FZD4, NRG1 [PMID 14734786].
- Found in complexes with one another: FZD4, NRG2 [PMID 14734786].
- Found in complexes with one another: FZD4, NRG3 [PMID 14734786].
- Found in complexes with one another: FZD4, NRG4 [PMID 14734786].
- Found in complexes with one another: FZD4, NTF3 [PMID 14734786].
- Found in complexes with one another: FZD4, NTF4 [PMID 14734786].
- Found in complexes with one another: FZD4, OXT [PMID 14734786].
- Found in complexes with one another: FZD4, PDGFA [PMID 14734786].
- Found in complexes with one another: FZD4, PDGFB [PMID 14734786].
- Found in complexes with one another: FZD4, POMC [PMID 14734786].
- Found in complexes with one another: FZD4, PPY [PMID 14734786].
- Found in complexes with one another: FZD4, PRL [PMID 14734786].
- Found in complexes with one another: FZD4, PRLH [PMID 14734786].
- Found in complexes with one another: FZD4, PYY [PMID 14734786].
- Found in complexes with one another: FZD4, SCT [PMID 14734786].
- Found in complexes with one another: FZD4, SHH [PMID 14734786].
- Found in complexes with one another: FZD4, SST [PMID 14734786].
- Found in complexes with one another: FZD4, TAC1 [PMID 14734786].
- Found in complexes with one another: FZD4, TAC3 [PMID 14734786].
- Found in complexes with one another: FZD4, TGFA [PMID 14734786].
- Found in complexes with one another: FZD4, TGFB1 [PMID 14734786].
- Found in complexes with one another: FZD4, TGFB2 [PMID 14734786].
- Found in complexes with one another: FZD4, TGFB3 [PMID 14734786].
- Found in complexes with one another: FZD4, THPO [PMID 14734786].
- Found in complexes with one another: FZD4, TNF [PMID 14734786].
- Found in complexes with one another: FZD4, TNFSF10 [PMID 14734786].
- Found in complexes with one another: FZD4, TRH [PMID 14734786].
- Found in complexes with one another: FZD4, TSHB [PMID 14734786].
- Found in complexes with one another: FZD4, TXLNA [PMID 14734786].
- Found in complexes with one another: FZD4, VEGFA [PMID 14734786].
- Found in complexes with one another: FZD4, VEGFB [PMID 14734786].
- Found in complexes with one another: FZD4, VEGFC [PMID 14734786].
- Found in complexes with one another: FZD4, VEGFD [PMID 14734786].
- Found in complexes with one another: FZD4, VIP [PMID 14734786].
- Found in complexes with one another: FZD4, WNT1 [PMID 14734786].
- Found in complexes with one another: FZD4, WNT10A [PMID 14734786].
- Found in complexes with one another: FZD4, WNT10B [PMID 14734786].
- Found in complexes with one another: FZD4, WNT11 [PMID 14734786].
- Found in complexes with one another: FZD4, WNT16 [PMID 14734786].
- Found in complexes with one another: FZD4, WNT2 [PMID 14734786].
- Found in complexes with one another: FZD4, WNT2B [PMID 14734786].
- Found in complexes with one another: FZD4, WNT3 [PMID 14734786].
- Found in complexes with one another: FZD4, WNT3A [PMID 14734786].
- Found in complexes with one another: FZD4, WNT4 [PMID 14734786].
- Found in complexes with one another: FZD4, WNT5A [PMID 14734786].
- Found in complexes with one another: FZD4, WNT5B [PMID 14734786].
- Found in complexes with one another: FZD4, WNT6 [PMID 14734786].
- Found in complexes with one another: FZD4, WNT7A [PMID 14734786].
- Found in complexes with one another: FZD4, WNT7B [PMID 14734786].
- Found in complexes with one another: FZD4, WNT8A [PMID 14734786].
- Found in complexes with one another: FZD4, WNT8B [PMID 14734786].
- Found in complexes with one another: FZD4, WNT9A [PMID 14734786].
- Found in complexes with one another: FZD4, WNT9B [PMID 14734786].
- Found in complexes with one another: FZD5, GNAI1, GNB3, GNGT2 [PMID 14734786].
- Found in complexes with one another: FZD5, GNAI2, GNB5 [PMID 14734786].
- Found in complexes with one another: AGT, FZD5 [PMID 14734786].
- Found in complexes with one another: AREG, FZD5 [PMID 14734786].
- Found in complexes with one another: AVP, FZD5 [PMID 14734786].
- Found in complexes with one another: BDNF, FZD5 [PMID 14734786].
- Found in complexes with one another: BMP10, FZD5 [PMID 14734786].
- Found in complexes with one another: BMP15, FZD5 [PMID 14734786].
- Found in complexes with one another: BMP2, FZD5 [PMID 14734786].
- Found in complexes with one another: BMP3, FZD5 [PMID 14734786].
- Found in complexes with one another: BMP4, FZD5 [PMID 14734786].
- Found in complexes with one another: BMP5, FZD5 [PMID 14734786].
- Found in complexes with one another: BMP6, FZD5 [PMID 14734786].
- Found in complexes with one another: BMP7, FZD5 [PMID 14734786].
- Found in complexes with one another: BMP8B, FZD5 [PMID 14734786].
- Found in complexes with one another: BTC, FZD5 [PMID 14734786].
- Found in complexes with one another: CALCA, FZD5 [PMID 14734786].
- Found in complexes with one another: CALCB, FZD5 [PMID 14734786].
- Found in complexes with one another: CCK, FZD5 [PMID 14734786].
- Found in complexes with one another: CD40LG, FZD5 [PMID 14734786].
- Found in complexes with one another: CD80, FZD5 [PMID 14734786].
- Found in complexes with one another: CD86, FZD5 [PMID 14734786].
- Found in complexes with one another: CGA, FZD5 [PMID 14734786].
- Found in complexes with one another: CRH, FZD5 [PMID 14734786].
- Found in complexes with one another: CSF2, FZD5 [PMID 14734786].
- Found in complexes with one another: CSF3, FZD5 [PMID 14734786].
- Found in complexes with one another: CXCL8, FZD5 [PMID 14734786].
- Found in complexes with one another: DBI, FZD5 [PMID 14734786].
- Found in complexes with one another: DHH, FZD5 [PMID 14734786].
- Found in complexes with one another: DLL1, FZD5 [PMID 14734786].
- Found in complexes with one another: DLL3, FZD5 [PMID 14734786].
- Found in complexes with one another: DLL4, FZD5 [PMID 14734786].
- Found in complexes with one another: EDN1, FZD5 [PMID 14734786].
- Found in complexes with one another: EDN2, FZD5 [PMID 14734786].
- Found in complexes with one another: EDN3, FZD5 [PMID 14734786].
- Found in complexes with one another: EGF, FZD5 [PMID 14734786].
- Found in complexes with one another: EPO, FZD5 [PMID 14734786].
- Found in complexes with one another: EREG, FZD5 [PMID 14734786].
- Found in complexes with one another: FASLG, FZD5 [PMID 14734786].
- Found in complexes with one another: FGF1, FZD5 [PMID 14734786].
- Found in complexes with one another: FGF10, FZD5 [PMID 14734786].
- Found in complexes with one another: FGF11, FZD5 [PMID 14734786].
- Found in complexes with one another: FGF13, FZD5 [PMID 14734786].
- Found in complexes with one another: FGF14, FZD5 [PMID 14734786].
- Found in complexes with one another: FGF16, FZD5 [PMID 14734786].
- Found in complexes with one another: FGF17, FZD5 [PMID 14734786].
- Found in complexes with one another: FGF18, FZD5 [PMID 14734786].
- Found in complexes with one another: FGF19, FZD5 [PMID 14734786].
- Found in complexes with one another: FGF2, FZD5 [PMID 14734786].
- Found in complexes with one another: FGF20, FZD5 [PMID 14734786].
- Found in complexes with one another: FGF21, FZD5 [PMID 14734786].
- Found in complexes with one another: FGF22, FZD5 [PMID 14734786].
- Found in complexes with one another: FGF23, FZD5 [PMID 14734786].
- Found in complexes with one another: FGF3, FZD5 [PMID 14734786].
- Found in complexes with one another: FGF4, FZD5 [PMID 14734786].
- Found in complexes with one another: FGF5, FZD5 [PMID 14734786].
- Found in complexes with one another: FGF6, FZD5 [PMID 14734786].
- Found in complexes with one another: FGF7, FZD5 [PMID 14734786].
- Found in complexes with one another: FGF8, FZD5 [PMID 14734786].
- Found in complexes with one another: FGF9, FZD5 [PMID 14734786].
- Found in complexes with one another: FSHB, FZD5 [PMID 14734786].
- Found in complexes with one another: FZD5, GAL [PMID 14734786].
- Found in complexes with one another: FZD5, GAST [PMID 14734786].
- Found in complexes with one another: FZD5, GCG [PMID 14734786].
- Found in complexes with one another: FZD5, GDF10 [PMID 14734786].
- Found in complexes with one another: FZD5, GDF11 [PMID 14734786].
- Found in complexes with one another: FZD5, GDF2 [PMID 14734786].
- Found in complexes with one another: FZD5, GDF3 [PMID 14734786].
- Found in complexes with one another: FZD5, GDF5 [PMID 14734786].
- Found in complexes with one another: FZD5, GDF6 [PMID 14734786].
- Found in complexes with one another: FZD5, GDF7 [PMID 14734786].
- Found in complexes with one another: FZD5, GDF9 [PMID 14734786].
- Found in complexes with one another: FZD5, GDNF [PMID 14734786].
- Found in complexes with one another: FZD5, GH1 [PMID 14734786].
- Found in complexes with one another: FZD5, GHRH [PMID 14734786].
- Found in complexes with one another: FZD5, GIP [PMID 14734786].
- Found in complexes with one another: FZD5, GNRH1 [PMID 14734786].
- Found in complexes with one another: FZD5, GRP [PMID 14734786].
- Found in complexes with one another: FZD5, HBEGF [PMID 14734786].
- Found in complexes with one another: FZD5, HGF [PMID 14734786].
- Found in complexes with one another: FZD5, IFNA1 [PMID 14734786].
- Found in complexes with one another: FZD5, IFNA10 [PMID 14734786].
- Found in complexes with one another: FZD5, IFNA13 [PMID 14734786].
- Found in complexes with one another: FZD5, IFNA14 [PMID 14734786].
- Found in complexes with one another: FZD5, IFNA16 [PMID 14734786].
- Found in complexes with one another: FZD5, IFNA17 [PMID 14734786].
- Found in complexes with one another: FZD5, IFNA2 [PMID 14734786].
- Found in complexes with one another: FZD5, IFNA21 [PMID 14734786].
- Found in complexes with one another: FZD5, IFNA4 [PMID 14734786].
- Found in complexes with one another: FZD5, IFNA5 [PMID 14734786].
- Found in complexes with one another: FZD5, IFNA6 [PMID 14734786].
- Found in complexes with one another: FZD5, IFNA7 [PMID 14734786].
- Found in complexes with one another: FZD5, IFNA8 [PMID 14734786].
- Found in complexes with one another: FZD5, IFNB1 [PMID 14734786].
- Found in complexes with one another: FZD5, IFNG [PMID 14734786].
- Found in complexes with one another: FZD5, IFNW1 [PMID 14734786].
- Found in complexes with one another: FZD5, IGF1 [PMID 14734786].
- Found in complexes with one another: FZD5, IGF2 [PMID 14734786].
- Found in complexes with one another: FZD5, IHH [PMID 14734786].
- Found in complexes with one another: FZD5, IL10 [PMID 14734786].
- Found in complexes with one another: FZD5, IL11 [PMID 14734786].
- Found in complexes with one another: FZD5, IL12A [PMID 14734786].
- Found in complexes with one another: FZD5, IL12B [PMID 14734786].
- Found in complexes with one another: FZD5, IL13 [PMID 14734786].
- Found in complexes with one another: FZD5, IL15 [PMID 14734786].
- Found in complexes with one another: FZD5, IL16 [PMID 14734786].
- Found in complexes with one another: FZD5, IL17A [PMID 14734786].
- Found in complexes with one another: FZD5, IL18 [PMID 14734786].
- Found in complexes with one another: FZD5, IL1A [PMID 14734786].
- Found in complexes with one another: FZD5, IL1B [PMID 14734786].
- Found in complexes with one another: FZD5, IL3 [PMID 14734786].
- Found in complexes with one another: FZD5, IL4 [PMID 14734786].
- Found in complexes with one another: FZD5, IL5 [PMID 14734786].
- Found in complexes with one another: FZD5, IL6 [PMID 14734786].
- Found in complexes with one another: FZD5, IL7 [PMID 14734786].
- Found in complexes with one another: FZD5, IL9 [PMID 14734786].
- Found in complexes with one another: FZD5, INHA [PMID 14734786].
- Found in complexes with one another: FZD5, INHBA [PMID 14734786].
- Found in complexes with one another: FZD5, INHBB [PMID 14734786].
- Found in complexes with one another: FZD5, INHBC [PMID 14734786].
- Found in complexes with one another: FZD5, INHBE [PMID 14734786].
- Found in complexes with one another: FZD5, INS [PMID 14734786].
- Found in complexes with one another: FZD5, JAG1 [PMID 14734786].
- Found in complexes with one another: FZD5, JAG2 [PMID 14734786].
- Found in complexes with one another: FZD5, KITLG [PMID 14734786].
- Found in complexes with one another: FZD5, KNG1 [PMID 14734786].
- Found in complexes with one another: FZD5, LEP [PMID 14734786].
- Found in complexes with one another: FZD5, LHB [PMID 14734786].
- Found in complexes with one another: FZD5, LIF [PMID 14734786].
- Found in complexes with one another: FZD5, LTA [PMID 14734786].
- Found in complexes with one another: FZD5, MLN [PMID 14734786].
- Found in complexes with one another: FZD5, MSTN [PMID 14734786].
- Found in complexes with one another: FZD5, NDP [PMID 14734786].
- Found in complexes with one another: FZD5, NGF [PMID 14734786].
- Found in complexes with one another: FZD5, NODAL [PMID 14734786].
- Found in complexes with one another: FZD5, NPPA [PMID 14734786].
- Found in complexes with one another: FZD5, NPY [PMID 14734786].
- Found in complexes with one another: FZD5, NRG1 [PMID 14734786].
- Found in complexes with one another: FZD5, NRG2 [PMID 14734786].
- Found in complexes with one another: FZD5, NRG3 [PMID 14734786].
- Found in complexes with one another: FZD5, NRG4 [PMID 14734786].
- Found in complexes with one another: FZD5, NTF3 [PMID 14734786].
- Found in complexes with one another: FZD5, NTF4 [PMID 14734786].
- Found in complexes with one another: FZD5, OXT [PMID 14734786].
- Found in complexes with one another: FZD5, PDGFA [PMID 14734786].
- Found in complexes with one another: FZD5, PDGFB [PMID 14734786].
- Found in complexes with one another: FZD5, POMC [PMID 14734786].
- Found in complexes with one another: FZD5, PPY [PMID 14734786].
- Found in complexes with one another: FZD5, PRL [PMID 14734786].
- Found in complexes with one another: FZD5, PRLH [PMID 14734786].
- Found in complexes with one another: FZD5, PYY [PMID 14734786].
- Found in complexes with one another: FZD5, SCT [PMID 14734786].
- Found in complexes with one another: FZD5, SHH [PMID 14734786].
- Found in complexes with one another: FZD5, SST [PMID 14734786].
- Found in complexes with one another: FZD5, TAC1 [PMID 14734786].
- Found in complexes with one another: FZD5, TAC3 [PMID 14734786].
- Found in complexes with one another: FZD5, TGFA [PMID 14734786].
- Found in complexes with one another: FZD5, TGFB1 [PMID 14734786].
- Found in complexes with one another: FZD5, TGFB2 [PMID 14734786].
- Found in complexes with one another: FZD5, TGFB3 [PMID 14734786].
- Found in complexes with one another: FZD5, THPO [PMID 14734786].
- Found in complexes with one another: FZD5, TNF [PMID 14734786].
- Found in complexes with one another: FZD5, TNFSF10 [PMID 14734786].
- Found in complexes with one another: FZD5, TRH [PMID 14734786].
- Found in complexes with one another: FZD5, TSHB [PMID 14734786].
- Found in complexes with one another: FZD5, TXLNA [PMID 14734786].
- Found in complexes with one another: FZD5, VEGFA [PMID 14734786].
- Found in complexes with one another: FZD5, VEGFB [PMID 14734786].
- Found in complexes with one another: FZD5, VEGFC [PMID 14734786].
- Found in complexes with one another: FZD5, VEGFD [PMID 14734786].
- Found in complexes with one another: FZD5, VIP [PMID 14734786].
- Found in complexes with one another: FZD5, WNT1 [PMID 14734786].
- Found in complexes with one another: FZD5, WNT10A [PMID 14734786].
- Found in complexes with one another: FZD5, WNT10B [PMID 14734786].
- Found in complexes with one another: FZD5, WNT11 [PMID 14734786].
- Found in complexes with one another: FZD5, WNT16 [PMID 14734786].
- Found in complexes with one another: FZD5, WNT2 [PMID 14734786].
- Found in complexes with one another: FZD5, WNT2B [PMID 14734786].
- Found in complexes with one another: FZD5, WNT3 [PMID 14734786].
- Found in complexes with one another: FZD5, WNT3A [PMID 14734786].
- Found in complexes with one another: FZD5, WNT4 [PMID 14734786].
- Found in complexes with one another: FZD5, WNT5A [PMID 14734786].
- Found in complexes with one another: FZD5, WNT5B [PMID 14734786].
- Found in complexes with one another: FZD5, WNT6 [PMID 14734786].
- Found in complexes with one another: FZD5, WNT7A [PMID 14734786].
- Found in complexes with one another: FZD5, WNT7B [PMID 14734786].
- Found in complexes with one another: FZD5, WNT8A [PMID 14734786].
- Found in complexes with one another: FZD5, WNT8B [PMID 14734786].
- Found in complexes with one another: FZD5, WNT9A [PMID 14734786].
- Found in complexes with one another: FZD5, WNT9B [PMID 14734786].
- Found in complexes with one another: FZD6, GNAI1, GNB3, GNGT2 [PMID 14734786].
- Found in complexes with one another: FZD6, GNAI2, GNB5 [PMID 14734786].
- Found in complexes with one another: AGT, FZD6 [PMID 14734786].
- Found in complexes with one another: AREG, FZD6 [PMID 14734786].
- Found in complexes with one another: AVP, FZD6 [PMID 14734786].
- Found in complexes with one another: BDNF, FZD6 [PMID 14734786].
- Found in complexes with one another: BMP10, FZD6 [PMID 14734786].
- Found in complexes with one another: BMP15, FZD6 [PMID 14734786].
- Found in complexes with one another: BMP2, FZD6 [PMID 14734786].
- Found in complexes with one another: BMP3, FZD6 [PMID 14734786].
- Found in complexes with one another: BMP4, FZD6 [PMID 14734786].
- Found in complexes with one another: BMP5, FZD6 [PMID 14734786].
- Found in complexes with one another: BMP6, FZD6 [PMID 14734786].
- Found in complexes with one another: BMP7, FZD6 [PMID 14734786].
- Found in complexes with one another: BMP8B, FZD6 [PMID 14734786].
- Found in complexes with one another: BTC, FZD6 [PMID 14734786].
- Found in complexes with one another: CALCA, FZD6 [PMID 14734786].
- Found in complexes with one another: CALCB, FZD6 [PMID 14734786].
- Found in complexes with one another: CCK, FZD6 [PMID 14734786].
- Found in complexes with one another: CD40LG, FZD6 [PMID 14734786].
- Found in complexes with one another: CD80, FZD6 [PMID 14734786].
- Found in complexes with one another: CD86, FZD6 [PMID 14734786].
- Found in complexes with one another: CGA, FZD6 [PMID 14734786].
- Found in complexes with one another: CRH, FZD6 [PMID 14734786].
- Found in complexes with one another: CSF2, FZD6 [PMID 14734786].
- Found in complexes with one another: CSF3, FZD6 [PMID 14734786].
- Found in complexes with one another: CXCL8, FZD6 [PMID 14734786].
- Found in complexes with one another: DBI, FZD6 [PMID 14734786].
- Found in complexes with one another: DHH, FZD6 [PMID 14734786].
- Found in complexes with one another: DLL1, FZD6 [PMID 14734786].
- Found in complexes with one another: DLL3, FZD6 [PMID 14734786].
- Found in complexes with one another: DLL4, FZD6 [PMID 14734786].
- Found in complexes with one another: EDN1, FZD6 [PMID 14734786].
- Found in complexes with one another: EDN2, FZD6 [PMID 14734786].
- Found in complexes with one another: EDN3, FZD6 [PMID 14734786].
- Found in complexes with one another: EGF, FZD6 [PMID 14734786].
- Found in complexes with one another: EPO, FZD6 [PMID 14734786].
- Found in complexes with one another: EREG, FZD6 [PMID 14734786].
- Found in complexes with one another: FASLG, FZD6 [PMID 14734786].
- Found in complexes with one another: FGF1, FZD6 [PMID 14734786].
- Found in complexes with one another: FGF10, FZD6 [PMID 14734786].
- Found in complexes with one another: FGF11, FZD6 [PMID 14734786].
- Found in complexes with one another: FGF13, FZD6 [PMID 14734786].
- Found in complexes with one another: FGF14, FZD6 [PMID 14734786].
- Found in complexes with one another: FGF16, FZD6 [PMID 14734786].
- Found in complexes with one another: FGF17, FZD6 [PMID 14734786].
- Found in complexes with one another: FGF18, FZD6 [PMID 14734786].
- Found in complexes with one another: FGF19, FZD6 [PMID 14734786].
- Found in complexes with one another: FGF2, FZD6 [PMID 14734786].
- Found in complexes with one another: FGF20, FZD6 [PMID 14734786].
- Found in complexes with one another: FGF21, FZD6 [PMID 14734786].
- Found in complexes with one another: FGF22, FZD6 [PMID 14734786].
- Found in complexes with one another: FGF23, FZD6 [PMID 14734786].
- Found in complexes with one another: FGF3, FZD6 [PMID 14734786].
- Found in complexes with one another: FGF4, FZD6 [PMID 14734786].
- Found in complexes with one another: FGF5, FZD6 [PMID 14734786].
- Found in complexes with one another: FGF6, FZD6 [PMID 14734786].
- Found in complexes with one another: FGF7, FZD6 [PMID 14734786].
- Found in complexes with one another: FGF8, FZD6 [PMID 14734786].
- Found in complexes with one another: FGF9, FZD6 [PMID 14734786].
- Found in complexes with one another: FSHB, FZD6 [PMID 14734786].
- Found in complexes with one another: FZD6, GAL [PMID 14734786].
- Found in complexes with one another: FZD6, GAST [PMID 14734786].
- Found in complexes with one another: FZD6, GCG [PMID 14734786].
- Found in complexes with one another: FZD6, GDF10 [PMID 14734786].
- Found in complexes with one another: FZD6, GDF11 [PMID 14734786].
- Found in complexes with one another: FZD6, GDF2 [PMID 14734786].
- Found in complexes with one another: FZD6, GDF3 [PMID 14734786].
- Found in complexes with one another: FZD6, GDF5 [PMID 14734786].
- Found in complexes with one another: FZD6, GDF6 [PMID 14734786].
- Found in complexes with one another: FZD6, GDF7 [PMID 14734786].
- Found in complexes with one another: FZD6, GDF9 [PMID 14734786].
- Found in complexes with one another: FZD6, GDNF [PMID 14734786].
- Found in complexes with one another: FZD6, GH1 [PMID 14734786].
- Found in complexes with one another: FZD6, GHRH [PMID 14734786].
- Found in complexes with one another: FZD6, GIP [PMID 14734786].
- Found in complexes with one another: FZD6, GNRH1 [PMID 14734786].
- Found in complexes with one another: FZD6, GRP [PMID 14734786].
- Found in complexes with one another: FZD6, HBEGF [PMID 14734786].
- Found in complexes with one another: FZD6, HGF [PMID 14734786].
- Found in complexes with one another: FZD6, IFNA1 [PMID 14734786].
- Found in complexes with one another: FZD6, IFNA10 [PMID 14734786].
- Found in complexes with one another: FZD6, IFNA13 [PMID 14734786].
- Found in complexes with one another: FZD6, IFNA14 [PMID 14734786].
- Found in complexes with one another: FZD6, IFNA16 [PMID 14734786].
- Found in complexes with one another: FZD6, IFNA17 [PMID 14734786].
- Found in complexes with one another: FZD6, IFNA2 [PMID 14734786].
- Found in complexes with one another: FZD6, IFNA21 [PMID 14734786].
- Found in complexes with one another: FZD6, IFNA4 [PMID 14734786].
- Found in complexes with one another: FZD6, IFNA5 [PMID 14734786].
- Found in complexes with one another: FZD6, IFNA6 [PMID 14734786].
- Found in complexes with one another: FZD6, IFNA7 [PMID 14734786].
- Found in complexes with one another: FZD6, IFNA8 [PMID 14734786].
- Found in complexes with one another: FZD6, IFNB1 [PMID 14734786].
- Found in complexes with one another: FZD6, IFNG [PMID 14734786].
- Found in complexes with one another: FZD6, IFNW1 [PMID 14734786].
- Found in complexes with one another: FZD6, IGF1 [PMID 14734786].
- Found in complexes with one another: FZD6, IGF2 [PMID 14734786].
- Found in complexes with one another: FZD6, IHH [PMID 14734786].
- Found in complexes with one another: FZD6, IL10 [PMID 14734786].
- Found in complexes with one another: FZD6, IL11 [PMID 14734786].
- Found in complexes with one another: FZD6, IL12A [PMID 14734786].
- Found in complexes with one another: FZD6, IL12B [PMID 14734786].
- Found in complexes with one another: FZD6, IL13 [PMID 14734786].
- Found in complexes with one another: FZD6, IL15 [PMID 14734786].
- Found in complexes with one another: FZD6, IL16 [PMID 14734786].
- Found in complexes with one another: FZD6, IL17A [PMID 14734786].
- Found in complexes with one another: FZD6, IL18 [PMID 14734786].
- Found in complexes with one another: FZD6, IL1A [PMID 14734786].
- Found in complexes with one another: FZD6, IL1B [PMID 14734786].
- Found in complexes with one another: FZD6, IL3 [PMID 14734786].
- Found in complexes with one another: FZD6, IL4 [PMID 14734786].
- Found in complexes with one another: FZD6, IL5 [PMID 14734786].
- Found in complexes with one another: FZD6, IL6 [PMID 14734786].
- Found in complexes with one another: FZD6, IL7 [PMID 14734786].
- Found in complexes with one another: FZD6, IL9 [PMID 14734786].
- Found in complexes with one another: FZD6, INHA [PMID 14734786].
- Found in complexes with one another: FZD6, INHBA [PMID 14734786].
- Found in complexes with one another: FZD6, INHBB [PMID 14734786].
- Found in complexes with one another: FZD6, INHBC [PMID 14734786].
- Found in complexes with one another: FZD6, INHBE [PMID 14734786].
- Found in complexes with one another: FZD6, INS [PMID 14734786].
- Found in complexes with one another: FZD6, JAG1 [PMID 14734786].
- Found in complexes with one another: FZD6, JAG2 [PMID 14734786].
- Found in complexes with one another: FZD6, KITLG [PMID 14734786].
- Found in complexes with one another: FZD6, KNG1 [PMID 14734786].
- Found in complexes with one another: FZD6, LEP [PMID 14734786].
- Found in complexes with one another: FZD6, LHB [PMID 14734786].
- Found in complexes with one another: FZD6, LIF [PMID 14734786].
- Found in complexes with one another: FZD6, LTA [PMID 14734786].
- Found in complexes with one another: FZD6, MLN [PMID 14734786].
- Found in complexes with one another: FZD6, MSTN [PMID 14734786].
- Found in complexes with one another: FZD6, NDP [PMID 14734786].
- Found in complexes with one another: FZD6, NGF [PMID 14734786].
- Found in complexes with one another: FZD6, NODAL [PMID 14734786].
- Found in complexes with one another: FZD6, NPPA [PMID 14734786].
- Found in complexes with one another: FZD6, NPY [PMID 14734786].
- Found in complexes with one another: FZD6, NRG1 [PMID 14734786].
- Found in complexes with one another: FZD6, NRG2 [PMID 14734786].
- Found in complexes with one another: FZD6, NRG3 [PMID 14734786].
- Found in complexes with one another: FZD6, NRG4 [PMID 14734786].
- Found in complexes with one another: FZD6, NTF3 [PMID 14734786].
- Found in complexes with one another: FZD6, NTF4 [PMID 14734786].
- Found in complexes with one another: FZD6, OXT [PMID 14734786].
- Found in complexes with one another: FZD6, PDGFA [PMID 14734786].
- Found in complexes with one another: FZD6, PDGFB [PMID 14734786].
- Found in complexes with one another: FZD6, POMC [PMID 14734786].
- Found in complexes with one another: FZD6, PPY [PMID 14734786].
- Found in complexes with one another: FZD6, PRL [PMID 14734786].
- Found in complexes with one another: FZD6, PRLH [PMID 14734786].
- Found in complexes with one another: FZD6, PYY [PMID 14734786].
- Found in complexes with one another: FZD6, SCT [PMID 14734786].
- Found in complexes with one another: FZD6, SHH [PMID 14734786].
- Found in complexes with one another: FZD6, SST [PMID 14734786].
- Found in complexes with one another: FZD6, TAC1 [PMID 14734786].
- Found in complexes with one another: FZD6, TAC3 [PMID 14734786].
- Found in complexes with one another: FZD6, TGFA [PMID 14734786].
- Found in complexes with one another: FZD6, TGFB1 [PMID 14734786].
- Found in complexes with one another: FZD6, TGFB2 [PMID 14734786].
- Found in complexes with one another: FZD6, TGFB3 [PMID 14734786].
- Found in complexes with one another: FZD6, THPO [PMID 14734786].
- Found in complexes with one another: FZD6, TNF [PMID 14734786].
- Found in complexes with one another: FZD6, TNFSF10 [PMID 14734786].
- Found in complexes with one another: FZD6, TRH [PMID 14734786].
- Found in complexes with one another: FZD6, TSHB [PMID 14734786].
- Found in complexes with one another: FZD6, TXLNA [PMID 14734786].
- Found in complexes with one another: FZD6, VEGFA [PMID 14734786].
- Found in complexes with one another: FZD6, VEGFB [PMID 14734786].
- Found in complexes with one another: FZD6, VEGFC [PMID 14734786].
- Found in complexes with one another: FZD6, VEGFD [PMID 14734786].
- Found in complexes with one another: FZD6, VIP [PMID 14734786].
- Found in complexes with one another: FZD6, WNT1 [PMID 14734786].
- Found in complexes with one another: FZD6, WNT10A [PMID 14734786].
- Found in complexes with one another: FZD6, WNT10B [PMID 14734786].
- Found in complexes with one another: FZD6, WNT11 [PMID 14734786].
- Found in complexes with one another: FZD6, WNT16 [PMID 14734786].
- Found in complexes with one another: FZD6, WNT2 [PMID 14734786].
- Found in complexes with one another: FZD6, WNT2B [PMID 14734786].
- Found in complexes with one another: FZD6, WNT3 [PMID 14734786].
- Found in complexes with one another: FZD6, WNT3A [PMID 14734786].
- Found in complexes with one another: FZD6, WNT4 [PMID 14734786].
- Found in complexes with one another: FZD6, WNT5A [PMID 14734786].
- Found in complexes with one another: FZD6, WNT5B [PMID 14734786].
- Found in complexes with one another: FZD6, WNT6 [PMID 14734786].
- Found in complexes with one another: FZD6, WNT7A [PMID 14734786].
- Found in complexes with one another: FZD6, WNT7B [PMID 14734786].
- Found in complexes with one another: FZD6, WNT8A [PMID 14734786].
- Found in complexes with one another: FZD6, WNT8B [PMID 14734786].